Reaction: putrescine + (E)-4-coumaroyl-CoA = 2 H(+) + CoA + p-coumaroylputrescine
Mass and charge balanced.

The same reaction in each source database:
- KEGG: p-Coumaroyl-CoA + Putrescine <=> CoA + p-Coumaroylputrescine
- ModelSEED: Putrescine + 4-Coumaroyl-CoA = CoA + H+ + p-Coumaroylputrescine

Names: 4-coumaroyl-CoA:putrescine N4-coumaroyltransferase; R09256
EC numbers: 2.3.1.-
Source identifiers: KEGG R09256, ModelSEED rxn16116
MetaNetX MNXR112691
